putrescine biosynthesis I

Source: MetaCyc pathway diagram

Identifier: PWY-40

Processes:
1. arg + H+ <=> CO2 + agmatine
   catalysed by: arginine decarboxylase; AdiA (needs or is activated by PLP) (inhibited by L-ornithine, a ureido compound, a guanido compound, lys, spermidine); SpeA; ADC; SpeA (needs or is activated by Mg2+ [outer membrane-bounded periplasmic space], PLP [outer membrane-bounded periplasmic space]) (inhibited by (E)-α-monofluoromethyldehydroarginine [outer membrane-bounded periplasmic space], α-difluoromethylarginine [outer membrane-bounded periplasmic space], α -allenylagmatine [outer membrane-bounded periplasmic space], α -ethynylagmatine [outer membrane-bounded periplasmic space], α-monofluoromethylagmatine [outer membrane-bounded periplasmic space], α-monofluoromethylarginine [outer membrane-bounded periplasmic space], putrescine [outer membrane-bounded periplasmic space], spermidine [outer membrane-bounded periplasmic space]); pyruvoyl-dependent arginine decarboxylase (arginine decarboxylase proenzyme cleavage product β subunit, arginine decarboxylase proenzyme cleavage product α subunit)
2. H2O + agmatine => putrescine + urea
   catalysed by: agmatinase [mitochondrion]; SpeB (needs or is activated by Mn2+) (inhibited by EGTA, arg, EDTA, L-ornithine); SpeB
